Causal activity model. Organism: Homo sapiens.

1. signaling adaptor activity, enabled by STING1 [direct assay: PMID 25636800]
   input: TBK1 [PMID 25636800]; IRF3 [PMID 25636800]
   occurs in: endoplasmic reticulum-Golgi intermediate compartment membrane [PMID 25636800]
   part of: cGAS/STING signaling pathway [PMID 25636800]
   small-molecule activator (+): 2'-3'-cGAMP(2-)

2. ubiquitin protein ligase activity, enabled by RNF185 [direct assay: PMID 28273161]
   input: CGAS [PMID 28273161]
   part of: protein K27-linked ubiquitination (part of positive regulation of innate immune response) [PMID 28273161]
   directly positively regulates (+) step 3 (CGAS 2',3'-cyclic GMP-AMP synthase activity) [direct assay: PMID 28273161]

3. 2',3'-cyclic GMP-AMP synthase activity, enabled by CGAS [direct assay: PMID 32911482, PMID 32912999]
   occurs in: cytosol [PMID 31544964]
   output: 2'-3'-cGAMP(2-) [PMID 32911482]
   part of: cGAS/STING signaling pathway [PMID 32911482, PMID 32912999]

Gene products: CGAS, IRF3, RNF185, STING1, TBK1

Model: Activation of cGAS-STING signaling following ubiquitination of CGAS by RNF185 (Human)